Histamine signalling
Organism: Mus musculus
Source: CellChatDB v2

Ligand -> receptor pairs (+ joins subunits):
Hist (made or released through Hdc) -> Hrh1 (non-protein signaling; PMID 35378699, 10444208)
Hist (made or released through Hdc) -> Hrh2 (non-protein signaling; PMID 35378699, 10444208)
Hist (made or released through Hdc) -> Hrh3 (non-protein signaling; PMID 35378699, 10444208)
Hist (made or released through Hdc) -> Hrh4 (non-protein signaling; PMID 35378699, 10444208)

Ligand-side genes: Hdc (Histidine decarboxylase)
Receptor genes: Hrh1 (Histamine H1 receptor); Hrh2 (Histamine H2 receptor); Hrh3 (Histamine H3 receptor); Hrh4 (Histamine H4 receptor)